Possible Homo sapiens genes, matched automatically to the figure's text: TBK1, IRF3, CGAS

Caption: Activation of the cGAS–STING pathway in cells. cGAS is stimulated by foreign double-stranded DNA, mtDNA in the cytoplasm, and phagocytosed DNA. Occupation of the substrates ATP and GTP catalyzes the formation of cGAMP via the induction of cGAS, which subsequently binds to STING located on the ER membrane. The incorporation of cGAMP into STING facilitates the trafficking of STING to the Golgi apparatus. Over the course of translocation, STING recruits and activates TBK1, which subsequently catalyzes the phosphorylation and nuclear translocation of IRF3 and, to a lesser extent, of NF-κB, resulting in the increased synthesis of IFN, along with other inflammatory molecules
Paper: The cGAS–STING pathway: more than fighting against viruses and cancer. Terigen Bao, et al. Cell Biosci. 2021;11:209. PMC8670263, F1
Pathway figure: CGAS–STING pathway: more than fighting against viruses and cancer
